4,5-Methylenedioxy-6-hydroxyaurone (cpd05627) in ModelSEED biochemistry

formula C16H10O5, charge 0, mass 282.0; SMILES O=C1/C(=C/c2ccccc2)Oc2cc(O)c3c(c21)OCO3; InChIKey KLYHONUCJQKOKE-SDQBBNPISA-N

Synonyms: cephalocerone

KEGG C08722; MetaCyc CPD-7034

Formed in:
- H2O [inside] + ATP [inside] + 4,5-Methylenedioxy-6-hydroxyaurone [inside] => ADP [inside] + Phosphate [inside] + H+ [inside] + 4,5-Methylenedioxy-6-hydroxyaurone [outside] (rxn18854, EC 3.6.3.44)